MNXR178705: TRANS-RXNAVI-26433.ce.brachyexp.1-DEOXYXYLONOJIRIMYCIN_1-DEOXYXYLONOJIRIMYCIN

Reaction: 1-deoxyxylonojirimycin [side 1] = 1-deoxyxylonojirimycin [side 2]
Mass and charge balanced. Transport between compartments.

The same reaction in each source database:
- ModelSEED rxn29368 (TRANS-RXNAVI-26433.ce.brachyexp.1-DEOXYXYLONOJIRIMYCIN_1-DEOXYXYLONOJIRIMYCIN): 1-deoxyxylonojirimycin [outside] = 1-deoxyxylonojirimycin [inside]
